Pathway: L-arginine degradation via AST pathway
Organism: Citrobacter koseri (strain ATCC BAA-895 / CDC 4225-83 / SGSC4696)

Class: Amino-acid degradation

Sub-pathway: L-glutamate and succinate from L-arginine
Step 1 of 5: Arginine N-succinyltransferase, gene astA (CKO_01773), UniProt A8AHD9, EC 2.3.1.109
  succinyl-CoA + L-arginine = N(2)-succinyl-L-arginine + CoA + H(+) [RHEA:15185]
  Evidence for the pathway: by sequence model
Step 2 of 5: N-succinylarginine dihydrolase, gene astB (CKO_01771), UniProt A8AHD7, EC 3.5.3.23
  N(2)-succinyl-L-arginine + 2 H2O + 2 H(+) = N(2)-succinyl-L-ornithine + 2 NH4(+) + CO2 [RHEA:19533]
  Function: Catalyzes the hydrolysis of N(2)-succinylarginine into N(2)-succinylornithine, ammonia and CO(2).
  Evidence for the pathway: by sequence model
Step 3 of 5: Succinylornithine transaminase, gene astC (CKO_01774), UniProt A8AHE0, EC 2.6.1.81
  N(2)-succinyl-L-ornithine + 2-oxoglutarate = N-succinyl-L-glutamate 5-semialdehyde + L-glutamate [RHEA:16953]
  Cofactors: pyridoxal 5'-phosphate
  Function: Catalyzes the transamination of N(2)-succinylornithine and alpha-ketoglutarate into N(2)-succinylglutamate semialdehyde and glutamate. Can also act as an acetylornithine aminotransferase.
  Evidence for the pathway: by sequence model
Step 4 of 5: N-succinylglutamate 5-semialdehyde dehydrogenase, gene astD (CKO_01772), UniProt A8AHD8, EC 1.2.1.71
  N-succinyl-L-glutamate 5-semialdehyde + NAD(+) + H2O = N-succinyl-L-glutamate + NADH + 2 H(+) [RHEA:10812]
  Evidence for the pathway: by sequence model
Step 5 of 5: Succinylglutamate desuccinylase, gene astE (CKO_01770), UniProt A8AHD6, EC 3.5.1.96
  N-succinyl-L-glutamate + H2O = L-glutamate + succinate [RHEA:15169]
  Cofactors: Zn(2+)
  Evidence for the pathway: by sequence model
